Methylcholanthrene (part 2 of 2)
Mus musculus, Comparative Toxicogenomics Database, MeSH D008748

- [Methylcholanthrene co-treated with Tetradecanoylphorbol Acetate] results in increased expression of FYN mRNA (PMID 23519560)
- [Methylcholanthrene co-treated with Tetradecanoylphorbol Acetate] results in increased expression of GABRA3 mRNA (PMID 23519560)
- Methylcholanthrene promotes the reaction [GATA6 protein binds to KRAS exon] (PMID 16271038)
- [Methylcholanthrene co-treated with Tetradecanoylphorbol Acetate] results in increased expression of GRIA3 mRNA (PMID 23519560)
- [Methylcholanthrene co-treated with Tetradecanoylphorbol Acetate] results in increased expression of GRIK5 mRNA (PMID 23519560)
- Copper inhibits the reaction [Methylcholanthrene results in increased expression of GSTA2 mRNA] (PMID 15297030)
- Lead inhibits the reaction [Methylcholanthrene results in increased expression of GSTA2 mRNA] (PMID 15297030)
- Mercury promotes the reaction [Methylcholanthrene results in increased expression of GSTA2 mRNA] (PMID 15297030)
- [Methylcholanthrene co-treated with Copper] results in increased activity of GSTA2 protein (PMID 15297030)
- [Methylcholanthrene co-treated with Tetradecanoylphorbol Acetate] results in decreased expression of H2-DMB1 mRNA (PMID 23519560)
- [Methylcholanthrene co-treated with Tetradecanoylphorbol Acetate] results in decreased expression of H2-DMB2 mRNA (PMID 23519560)
- [Methylcholanthrene co-treated with Tetradecanoylphorbol Acetate] results in decreased expression of H2-T24 mRNA (PMID 23519560)
- [Methylcholanthrene co-treated with Tetradecanoylphorbol Acetate] results in increased expression of HCK mRNA (PMID 23519560)
- [Methylcholanthrene co-treated with Tetradecanoylphorbol Acetate] results in decreased expression of HGF mRNA (PMID 23519560)
- [Methylcholanthrene co-treated with Tetradecanoylphorbol Acetate] results in decreased expression of HHIP mRNA (PMID 23519560)
- [Methylcholanthrene co-treated with Copper] results in increased expression of HMOX1 mRNA (PMID 15297030)
- [Methylcholanthrene co-treated with Lead] results in increased expression of HMOX1 mRNA (PMID 15297030)
- [Methylcholanthrene co-treated with Mercury] results in increased expression of HMOX1 mRNA (PMID 15297030)
- [Butylated Hydroxytoluene co-treated with Methylcholanthrene] affects the localization of HNRNPA1 protein (PMID 15390079)
- [Butylated Hydroxytoluene co-treated with Methylcholanthrene] results in increased expression of HNRNPA1 protein (PMID 15390079)
- [Methylcholanthrene co-treated with Butylated Hydroxytoluene] affects the expression of HNRNPA2B1 protein (PMID 17477362)
- [Methylcholanthrene co-treated with Nanotubes, Carbon] results in decreased expression of HSCB mRNA (PMID 25926378)
- [Methylcholanthrene co-treated with Tetradecanoylphorbol Acetate] results in decreased expression of HSPA1A mRNA (PMID 23519560)
- [Methylcholanthrene co-treated with Nanotubes, Carbon] results in decreased expression of IGH-VJ558 mRNA (PMID 25926378)
- [Methylcholanthrene co-treated with Nanotubes, Carbon] results in decreased expression of IGKV4-91 mRNA (PMID 25926378)
- [Methylcholanthrene co-treated with Nanotubes, Carbon] results in decreased expression of IL18R1 mRNA (PMID 25926378)
- [Methylcholanthrene co-treated with Nanotubes, Carbon] results in decreased expression of IL6ST mRNA (PMID 25926378)
- [Methylcholanthrene co-treated with Nanotubes, Carbon] results in decreased expression of IL7R mRNA (PMID 25926378)
- [Methylcholanthrene co-treated with Tetradecanoylphorbol Acetate] results in increased expression of ITGA7 mRNA (PMID 23519560)
- [Methylcholanthrene co-treated with Nanotubes, Carbon] results in decreased expression of KDR mRNA (PMID 25926378)
- Methylcholanthrene promotes the reaction [NFYA protein binds to KRAS exon] (PMID 16271038)
- [Methylcholanthrene co-treated with Nanotubes, Carbon] results in decreased expression of KRT6A mRNA (PMID 25926378)
- [Methylcholanthrene co-treated with Nanotubes, Carbon] results in increased expression of KRT6A mRNA (PMID 25926378)
- [Methylcholanthrene co-treated with Tetradecanoylphorbol Acetate] results in increased expression of LAMA5 mRNA (PMID 23519560)
- [Methylcholanthrene co-treated with Tetradecanoylphorbol Acetate] results in increased expression of LAMC2 mRNA (PMID 23519560)
- [Methylcholanthrene co-treated with Tetradecanoylphorbol Acetate] results in decreased expression of LEF1 mRNA (PMID 23519560)
- [Methylcholanthrene co-treated with Nanotubes, Carbon] results in increased expression of LMTK2 mRNA (PMID 25926378)
- [Methylcholanthrene co-treated with Tetradecanoylphorbol Acetate] results in increased expression of MAGI1 mRNA (PMID 23519560)
- [Methylcholanthrene co-treated with Nanotubes, Carbon] results in increased expression of MIR101B mRNA (PMID 25926378)
- [Methylcholanthrene co-treated with Nanotubes, Carbon] results in increased expression of MIR122 mRNA (PMID 25926378)
- [Methylcholanthrene co-treated with Nanotubes, Carbon] results in increased expression of MIR144 mRNA (PMID 25926378)
- [Methylcholanthrene co-treated with Nanotubes, Carbon] results in increased expression of MIR15A mRNA (PMID 25926378)
- [Methylcholanthrene co-treated with Nanotubes, Carbon] results in increased expression of MIR18B mRNA (PMID 25926378)
- [Methylcholanthrene co-treated with Nanotubes, Carbon] results in decreased expression of MIR191 mRNA (PMID 25926378)
- [Methylcholanthrene co-treated with Nanotubes, Carbon] results in increased expression of MIR19A mRNA (PMID 25926378)
- [Methylcholanthrene co-treated with Nanotubes, Carbon] results in decreased expression of MIR203 mRNA (PMID 25926378)
- [Methylcholanthrene co-treated with Nanotubes, Carbon] results in decreased expression of MIR206 mRNA (PMID 25926378)
- [Methylcholanthrene co-treated with Nanotubes, Carbon] results in increased expression of MIR210 mRNA (PMID 25926378)
- [Methylcholanthrene co-treated with Nanotubes, Carbon] results in increased expression of MIR29C mRNA (PMID 25926378)
- [Methylcholanthrene co-treated with Nanotubes, Carbon] results in decreased expression of MIR3102 mRNA (PMID 25926378)
- [Methylcholanthrene co-treated with Nanotubes, Carbon] results in decreased expression of MIR32 mRNA (PMID 25926378)
- [Methylcholanthrene co-treated with Nanotubes, Carbon] results in increased expression of MIR340 mRNA (PMID 25926378)
- [Methylcholanthrene co-treated with Nanotubes, Carbon] results in increased expression of MIR345 mRNA (PMID 25926378)
- [Methylcholanthrene co-treated with Nanotubes, Carbon] results in decreased expression of MIR449A mRNA (PMID 25926378)
- [Methylcholanthrene co-treated with Nanotubes, Carbon] results in decreased expression of MIR466O mRNA (PMID 25926378)
- [Methylcholanthrene co-treated with Nanotubes, Carbon] results in decreased expression of MIR5099 mRNA (PMID 25926378)
- [Methylcholanthrene co-treated with Nanotubes, Carbon] results in increased expression of MIR5112 mRNA (PMID 25926378)
- [Methylcholanthrene co-treated with Nanotubes, Carbon] results in increased expression of MIR5119 mRNA (PMID 25926378)
- [Methylcholanthrene co-treated with Nanotubes, Carbon] results in decreased expression of MIR5121 mRNA (PMID 25926378)
- [Methylcholanthrene co-treated with Nanotubes, Carbon] results in increased expression of MIR5131 mRNA (PMID 25926378)
- [Methylcholanthrene co-treated with Nanotubes, Carbon] results in decreased expression of MIR574 mRNA (PMID 25926378)
- [Methylcholanthrene co-treated with Nanotubes, Carbon] results in decreased expression of MIR6348 mRNA (PMID 25926378)
- [Methylcholanthrene co-treated with Nanotubes, Carbon] results in decreased expression of MIR669K mRNA (PMID 25926378)
- [Methylcholanthrene co-treated with Nanotubes, Carbon] results in decreased expression of MIR672 mRNA (PMID 25926378)
- [Methylcholanthrene co-treated with Tetradecanoylphorbol Acetate] results in decreased expression of MMP9 mRNA (PMID 23519560)
- [Methylcholanthrene co-treated with Nanotubes, Carbon] results in decreased expression of MPL mRNA (PMID 25926378)
- [Methylcholanthrene co-treated with Nanotubes, Carbon] results in increased expression of MTHFD2 mRNA (PMID 25926378)
- POR gene mutant form inhibits the reaction [Methylcholanthrene results in decreased expression of MUP2 mRNA] (PMID 23169610)
- [Methylcholanthrene co-treated with Nanotubes, Carbon] results in increased expression of MYH7 mRNA (PMID 25926378)
- [Methylcholanthrene co-treated with Nanotubes, Carbon] results in decreased expression of MYL9 mRNA (PMID 25926378)
- [Methylcholanthrene co-treated with Tetradecanoylphorbol Acetate] results in decreased expression of MYLK mRNA (PMID 23519560)
- NFE2L2 protein affects the reaction [Methylcholanthrene results in increased expression of PSMB5 mRNA] (PMID 16723119)
- [Methylcholanthrene co-treated with Tetradecanoylphorbol Acetate] results in decreased expression of NGF mRNA (PMID 23519560)
- [Methylcholanthrene co-treated with Tetradecanoylphorbol Acetate] results in decreased expression of NKD2 mRNA (PMID 23519560)
- Arsenic promotes the reaction [Methylcholanthrene results in increased expression of NQO1 mRNA] (PMID 15337587)
- Cadmium promotes the reaction [Methylcholanthrene results in increased expression of NQO1 mRNA] (PMID 15337587)
- Chromium inhibits the reaction [Methylcholanthrene results in increased activity of NQO1 protein] (PMID 15337587)
- Chromium inhibits the reaction [Methylcholanthrene results in increased expression of NQO1 mRNA] (PMID 15337587)
- [Methylcholanthrene co-treated with Tetradecanoylphorbol Acetate] results in decreased expression of NRXN2 mRNA (PMID 23519560)
- [Methylcholanthrene co-treated with Nanotubes, Carbon] results in increased expression of OR13A18 mRNA (PMID 25926378)
- [Methylcholanthrene co-treated with Nanotubes, Carbon] results in increased expression of OR4D5 mRNA (PMID 25926378)
- [Methylcholanthrene co-treated with Tetradecanoylphorbol Acetate] results in decreased expression of P2RX7 mRNA (PMID 23519560)
- [Methylcholanthrene co-treated with Tetradecanoylphorbol Acetate] results in increased expression of P2RY1 mRNA (PMID 23519560)
- [Methylcholanthrene co-treated with Tetradecanoylphorbol Acetate] results in increased expression of PAK6 mRNA (PMID 23519560)
- [Methylcholanthrene co-treated with Tetradecanoylphorbol Acetate] results in increased expression of PARD6B mRNA (PMID 23519560)
- [Methylcholanthrene co-treated with Tetradecanoylphorbol Acetate] results in increased expression of PDE1B mRNA (PMID 23519560)
- [Methylcholanthrene co-treated with Nanotubes, Carbon] results in decreased expression of PF4 mRNA (PMID 25926378)
- [Methylcholanthrene co-treated with Tetradecanoylphorbol Acetate] results in decreased expression of PHKA2 mRNA (PMID 23519560)
- [Methylcholanthrene co-treated with Tetradecanoylphorbol Acetate] results in increased expression of PIK3CB mRNA (PMID 23519560)
- [Methylcholanthrene co-treated with Tetradecanoylphorbol Acetate] results in increased expression of PIK3CD mRNA (PMID 23519560)
- [Methylcholanthrene co-treated with Tetradecanoylphorbol Acetate] results in increased expression of PLCG2 mRNA (PMID 23519560)
- Methylcholanthrene results in increased expression of and results in increased activity of POR protein (PMID 23169610)
- [Methylcholanthrene co-treated with Tetradecanoylphorbol Acetate] results in decreased expression of PPBP mRNA (PMID 23519560)
- [Methylcholanthrene co-treated with Nanotubes, Carbon] results in decreased expression of PPP4R2 mRNA (PMID 25926378)
- [Methylcholanthrene co-treated with Nanotubes, Carbon] results in decreased expression of PRDM9 mRNA (PMID 25926378)
- [Methylcholanthrene co-treated with Tetradecanoylphorbol Acetate] results in increased expression of PREX1 mRNA (PMID 23519560)
- [Methylcholanthrene co-treated with Tetradecanoylphorbol Acetate] results in decreased expression of PTGFR mRNA (PMID 23519560)
- [Methylcholanthrene co-treated with Nanotubes, Carbon] results in decreased expression of RIN3 mRNA (PMID 25926378)
- [Methylcholanthrene co-treated with Nanotubes, Carbon] results in decreased expression of RRM1 mRNA (PMID 25926378)
- [Methylcholanthrene co-treated with Nanotubes, Carbon] results in decreased expression of SAP30BP mRNA (PMID 25926378)
- [Methylcholanthrene co-treated with Nanotubes, Carbon] results in decreased expression of SBNO1 mRNA (PMID 25926378)
- [Methylcholanthrene co-treated with Nanotubes, Carbon] results in decreased expression of SCAMP2 mRNA (PMID 25926378)
- [Methylcholanthrene co-treated with Tetradecanoylphorbol Acetate] results in decreased expression of SFRP1 mRNA (PMID 23519560)
- [Methylcholanthrene co-treated with Tetradecanoylphorbol Acetate] results in decreased expression of SFRP2 mRNA (PMID 23519560)
- [Methylcholanthrene co-treated with Tetradecanoylphorbol Acetate] results in decreased expression of SFTPD mRNA (PMID 23519560)
- [Methylcholanthrene co-treated with Nanotubes, Carbon] results in decreased expression of SIRT2 mRNA (PMID 25926378)
- [Methylcholanthrene co-treated with Nanotubes, Carbon] results in decreased expression of SLCO1A4 mRNA (PMID 25926378)
- [Methylcholanthrene co-treated with Nanotubes, Carbon] results in increased expression of SLY mRNA (PMID 25926378)
- [Methylcholanthrene co-treated with Nanotubes, Carbon] results in increased expression of SMOK2A mRNA (PMID 25926378)
- [Methylcholanthrene co-treated with Nanotubes, Carbon] results in decreased expression of SNORD116 mRNA (PMID 25926378)
- [Methylcholanthrene co-treated with Nanotubes, Carbon] results in increased expression of SOCS2 mRNA (PMID 25926378)
- [Methylcholanthrene co-treated with Tetradecanoylphorbol Acetate] results in decreased expression of SOX17 mRNA (PMID 23519560)
- [Butylated Hydroxytoluene co-treated with Methylcholanthrene] affects the localization of SRSF1 protein (PMID 15390079)
- [Butylated Hydroxytoluene co-treated with Methylcholanthrene] results in increased expression of SRSF1 protein (PMID 15390079)
- [Methylcholanthrene co-treated with Nanotubes, Carbon] results in increased expression of SSTY1 mRNA (PMID 25926378)
- [Methylcholanthrene co-treated with Nanotubes, Carbon] results in decreased expression of STAT3 mRNA (PMID 25926378)
- [Methylcholanthrene co-treated with Tetradecanoylphorbol Acetate] results in decreased expression of THBS2 mRNA (PMID 23519560)
- [Methylcholanthrene co-treated with Nanotubes, Carbon] results in decreased expression of TNFRSF23 mRNA (PMID 25926378)
- Methylcholanthrene results in increased expression of and results in increased activity of TRP53 protein (PMID 11096091)
- [Methylcholanthrene co-treated with Tetradecanoylphorbol Acetate] results in decreased expression of VIT mRNA (PMID 23519560)
- [Methylcholanthrene co-treated with Nanotubes, Carbon] affects the expression of VWF mRNA (PMID 25926378)

Effects on cell and tissue processes:
- Methylcholanthrene results in increased androgen metabolic process, in Liver (PMID 19903449)
- [Methylcholanthrene results in increased androgen metabolic process] which results in increased hydroxylation of Testosterone, in Liver (PMID 19903449)
- [diethyl malate co-treated with Tetradecanoylphorbol Acetate co-treated with Methylcholanthrene] results in increased apoptotic DNA fragmentation, in Embryonic Structures, Cell Line (PMID 24814887)
- S-ethyl glutathione inhibits the reaction [[diethyl malate co-treated with Tetradecanoylphorbol Acetate co-treated with Methylcholanthrene] results in increased apoptotic DNA fragmentation], in Embryonic Structures, Cell Line (PMID 24814887)
- [Caffeine co-treated with Doxorubicin] inhibits the reaction [Methylcholanthrene results in increased cell growth], in Subcutaneous Tissue (PMID 36807623)
- Caffeine inhibits the reaction [Methylcholanthrene results in increased cell growth], in Subcutaneous Tissue (PMID 36807623)
- Doxorubicin inhibits the reaction [Methylcholanthrene results in increased cell growth], in Subcutaneous Tissue (PMID 36807623)
- Methylcholanthrene results in increased cell growth, in Subcutaneous Tissue (PMID 36807623)
- 2-(2-amino-3-methoxyphenyl)-4H-1-benzopyran-4-one inhibits the reaction [[diethyl malate co-treated with Tetradecanoylphorbol Acetate co-treated with Methylcholanthrene] results in decreased cell population proliferation], in Embryonic Structures, Cell Line (PMID 24814887)
- Arsenic Trioxide inhibits the reaction [Methylcholanthrene results in increased cell population proliferation] (PMID 10626785)
- [diethyl malate co-treated with Tetradecanoylphorbol Acetate co-treated with Methylcholanthrene] results in decreased cell population proliferation, in Embryonic Structures, Cell Line (PMID 24814887)
- Methylcholanthrene results in increased cell population proliferation (PMID 10626785)
- pyrazolanthrone inhibits the reaction [[diethyl malate co-treated with Tetradecanoylphorbol Acetate co-treated with Methylcholanthrene] results in decreased cell population proliferation], in Embryonic Structures, Cell Line (PMID 24814887)
- SB 203580 inhibits the reaction [[diethyl malate co-treated with Tetradecanoylphorbol Acetate co-treated with Methylcholanthrene] results in decreased cell population proliferation], in Embryonic Structures, Cell Line (PMID 24814887)
- S-ethyl glutathione inhibits the reaction [[diethyl malate co-treated with Tetradecanoylphorbol Acetate co-treated with Methylcholanthrene] results in decreased cell population proliferation], in Embryonic Structures, Cell Line (PMID 24814887)
- Methylcholanthrene affects cholesterol metabolic process, in Serum (PMID 35487396)
- [Methylcholanthrene affects cholesterol metabolic process] which affects the abundance of Cholesterol, HDL, in Serum (PMID 35487396)
- [Methylcholanthrene affects cholesterol metabolic process] which results in decreased abundance of Cholesterol, LDL, in Serum (PMID 35487396)
- Methylcholanthrene affects estrogen metabolic process, in Testis (PMID 35487396)
- [Methylcholanthrene affects estrogen metabolic process] which results in decreased abundance of Estradiol, in Testis (PMID 35487396)
- [Methylcholanthrene affects male gonad development] which affects germ cell development, in Testis (PMID 35487396)
- diethyl maleate inhibits the reaction [[Tetradecanoylphorbol Acetate co-treated with Methylcholanthrene] results in increased glutathione biosynthetic process], in Embryonic Structures, Cell Line (PMID 24814887)
- S-ethyl glutathione inhibits the reaction [diethyl maleate inhibits the reaction [[Tetradecanoylphorbol Acetate co-treated with Methylcholanthrene] results in increased glutathione biosynthetic process]], in Embryonic Structures, Cell Line (PMID 24814887)
- [Tetradecanoylphorbol Acetate co-treated with Methylcholanthrene] results in increased glutathione biosynthetic process, in Embryonic Structures, Cell Line (PMID 24814887)
- Methylcholanthrene results in increased lipid oxidation, in Liver (PMID 23712962)
- Methylcholanthrene affects male gonad development, in Testis (PMID 35487396)
- [Methylcholanthrene binds to AHR protein] which results in increased membrane lipid catabolic process, in Hepatocytes, Cell Line, Tumor (PMID 15621696)
- diethyl maleate promotes the reaction [[Tetradecanoylphorbol Acetate co-treated with Methylcholanthrene] results in increased negative regulation of mitotic cell cycle], in Embryonic Structures, Cell Line (PMID 24814887)
- S-ethyl glutathione inhibits the reaction [diethyl maleate promotes the reaction [[Tetradecanoylphorbol Acetate co-treated with Methylcholanthrene] results in increased negative regulation of mitotic cell cycle]], in Embryonic Structures, Cell Line (PMID 24814887)
- [Tetradecanoylphorbol Acetate co-treated with Methylcholanthrene] results in increased negative regulation of mitotic cell cycle, in Embryonic Structures, Cell Line (PMID 24814887)
- Methylcholanthrene results in increased positive regulation of reactive oxygen species biosynthetic process, in Liver (PMID 23712962)
- Methylcholanthrene promotes the reaction [[isaxonine co-treated with NADP co-treated with Oxygen] results in increased protein modification process], in Microsomes, Liver (PMID 6547179)
- Methylcholanthrene promotes the reaction [isaxonine results in increased protein modification process], in Liver (PMID 6547179)
- Methylcholanthrene promotes the reaction [isaxonine results in increased protein modification process], in Kidney, Microsomes (PMID 6547179)
- Methylcholanthrene promotes the reaction [isaxonine results in increased protein modification process], in Kidney (PMID 6547179)
- [diethyl maleate co-treated with Tetradecanoylphorbol Acetate co-treated with Methylcholanthrene] results in increased reactive oxygen species metabolic process, in Embryonic Structures, Cell Line (PMID 24814887)
- S-ethyl glutathione inhibits the reaction [[diethyl maleate co-treated with Tetradecanoylphorbol Acetate co-treated with Methylcholanthrene] results in increased reactive oxygen species metabolic process], in Embryonic Structures, Cell Line (PMID 24814887)
- [Methylcholanthrene binds to AHR protein] which results in increased response to oxidative stress, in Hepatocytes, Cell Line, Tumor (PMID 15621696)
- Methylcholanthrene affects testosterone biosynthetic process, in Serum (PMID 35487396)
- Methylcholanthrene affects testosterone biosynthetic process, in Testis (PMID 35487396)
- [Methylcholanthrene affects testosterone biosynthetic process] which results in decreased abundance of Testosterone, in Serum (PMID 35487396)
- [Methylcholanthrene affects testosterone biosynthetic process] which results in decreased abundance of Testosterone, in Testis (PMID 35487396)
- Methylcholanthrene results in increased xenobiotic metabolic process, in Liver (PMID 19903449)
- [Methylcholanthrene results in increased xenobiotic metabolic process] which results in decreased alkylation of 7-methoxyresorufin, in Liver (PMID 19903449)
- [Methylcholanthrene results in increased xenobiotic metabolic process] which results in decreased alkylation of benzyloxyresorufin, in Liver (PMID 19903449)
